Regulon: AgaR regulon
Organism: Haemophilus parasuis SH0165
Source: RegPrecise 3
Regulator type: Transcription factor
Regulation mode: repressor
Size: 8 genes in 1 operons
Method: comparative genomics reconstruction; positions are relative to the first gene's start codon
Biological process: N-acetylgalactosamine utilization
Effector: N-acetylgalactosamine-6-phosphate; Galactosamine-6-phosphate
Regulator family: DeoR
Regulator locus tag: HAPS_0195
Regulog: AgaR - Pasteurellales

Regulated operons:
Operon agaR-agaS-gadV-gadW-gadE-bgaZ-gadF-agaY-II
  Site: TTTTCGAATATTTTCG at -98 (score 4.8)
  agaR (HAPS_0195): Transcriptional repressor of N-acetylgalactosamine utilization, DeoR family
  agaS (HAPS_0194): Galactosamine-6-phosphate isomerase (EC 5.3.1.-)
  gadV (HAPS_0193): Predicted galactosamine disaccharide-specific PTS system, IIB component (EC 2.7.1.69)
  gadW (HAPS_0192): Predicted galactosamine disaccharide-specific PTS system, IIC component (EC 2.7.1.69)
  gadE (HAPS_0191): Predicted galactosamine disaccharide-specific PTS system, IID component (EC 2.7.1.69)
  bgaZ (HAPS_0190): Predicted galactosamine disaccharide-phosphate-specific beta-galactosidase (EC 3.2.1.23)
  gadF (HAPS_0189): Predicted galactosamine disaccharide-specific PTS system, IIA component (EC 2.7.1.69)
  agaY-II (HAPS_0188): Tagatose-1,6-bisphosphate aldolase, alternative (EC 4.1.2.-)
